Reaction catalysed:
- propene + NADH + O2 + H(+) = 1,2-epoxypropane + NAD(+) + H2O
Rhea reactions: propene + NADH + O2 + H(+) = 1,2-epoxypropane + NAD(+) + H2O (RHEA:11792)
Cofactors recorded on its proteins: Fe(2+) (1)

Swiss-Prot proteins (3 in 1 organisms):
- Xanthobacter versatilis: xamoA (O87082), xamoB (Q9ZET6), xamoE (Q9ZET3)

This is EC 1.14.13.69, alkene monooxygenase.
Other names: alkene epoxygenase
Class: Oxidoreductases (EC 1.-.-.-) > Acting on paired donors, with incorporation or reduction of molecular oxygen. The oxygen incorporated need not be derived from O2 (EC 1.14.-.-) > With NADH or NADPH as one donor, and incorporation of one atom of oxygen (EC 1.14.13.-)
Comments:
- The enzyme from Xanthobacter sp. strain Py2 is a multicomponent enzyme comprising: (1) an NADH reductase, which provides the reductant for O2 activation. (2) a Rieske-type ferredoxin, which is an electron-transfer protein. (3) an oxygenase, which contains the catalytic center for alkene epoxidation. (4) a small protein of unknown function that is essential for activity.
- The enzyme oxygenates C2 to C6 aliphatic alkenes.
- With propene as substrate, the stereospecificity of the epoxypropane formed is 95% (R) and 5% (S).
